tRNA (uracil-5-)-methyltransferase
KEGG ortholog K15331
Symbol: TRMT2B, TRM2
EC: 2.1.1.35

Functional classification:
  KEGG Orthology (KO) > Brite Hierarchies > Protein families: genetic information processing > Transfer RNA biogenesis
  Enzymes > 2. Transferases > 2.1  Transferring one-carbon groups > 2.1.1  Methyltransferases > 2.1.1.35  tRNA (uracil54-C5)-methyltransferase
  Transfer RNA biogenesis > Eukaryotic type > tRNA modification factors > Methyltransferases

Genes in model organisms:
  Homo sapiens (human): TRMT2B
  Mus musculus (house mouse): Trmt2b
  Saccharomyces cerevisiae (budding yeast): TRM2
  Rattus norvegicus (rat): Trmt2b
  Danio rerio (zebrafish): trmt2b
  Schizosaccharomyces pombe (fission yeast): trm2

Cross-references:
  COG: COG2265
  GO: 0030697

References:
  Nordlund ME et al. Identification of the TRM2 gene encoding the tRNA(m5U54)methyltransferase of Saccharomyces cerevisiae. RNA 6:844-60 (2000) doi:10.1017/s1355838200992422
  Choudhury SA et al. Functional and genetic analysis of the Saccharomyces cerevisiae RNC1/TRM2: evidences for its involvement in DNA double-strand break repair. Mol Cell Biochem 300:215-26 (2007) doi:10.1007/s11010-006-9386-1
